Transcription factor: KDM3B (lysine demethylase 3B)
Species: Homo sapiens
Database: CollecTRI
Content: signed transcription factor to target gene interactions collected from curated and text-mined resources

Activated targets (2):
- PPARA (peroxisome proliferator activated receptor alpha): SIGNOR; PMID 19194461
- UCP1 (uncoupling protein 1): SIGNOR; PMID 19194461
